Inhibition, Ether-a-go-go (ERG) Voltage-Gated Potassium Channel leading to heart failure
Adverse outcome pathway 555, AOP-Wiki. Short name: Inhibition, Ether-a-go-go (ERG) Voltage-Gated Potassium Channel

Abstract:
Potassium ion channel dysfunctions are indirectly associated with the development of cardiomyopathy through their critical role in maintaining cardiac electrical stability and repolarization. Abnormalities in potassium channels, including the IKr, IKs, and IK1 currents, disrupt action potential repolarization, leading to arrhythmias such as Torsades de Pointes and ventricular fibrillation. These electrical instabilities place chronic stress on the myocardium, promoting calcium overload, cellular apoptosis, and fibrotic remodeling, which are hallmarks of cardiomyopathy. Genetic mutations, such as those in the KCNH2, KCNQ1, and KCNJ2 genes, cause inherited channelopathies like Long QT Syndrome (LQTS), Short QT Syndrome (SQTS), and Andersen-Tawil Syndrome, which predispose to structural and functional cardiac remodeling. Additionally, acquired conditions, including drug-induced channelopathies, electrolyte imbalances, and ischemia, exacerbate potassium channel dysfunction, further increasing the risk of cardiomyopathy. The resulting cardiomyopathies include dilated, hypertrophic, and arrhythmogenic forms, characterized by ventricular remodeling and systolic dysfunction. This highlights the critical interplay between potassium channel abnormalities and the pathogenesis of cardiomyopathy.

Events in order:
1. Molecular initiating event: Inhibition, Ether-a-go-go (ERG) voltage-gated potassium channel [molecular level]
2. Key event: Prolongation of Action Potential Duration [organ level]
3. Key event: Prolongation of QT interval [organ level]
4. Key event: Increased the early premature depolarizations during repolarization [cellular level]
5. Adverse outcome: Heart failure [organ level]

Causal links:
- Inhibition, Ether-a-go-go (ERG) voltage-gated potassium channel leads to Prolongation of Action Potential Duration (adjacent, evidence high, quantitative understanding high)
- Prolongation of Action Potential Duration leads to Prolongation of QT interval (adjacent, evidence high, quantitative understanding high)
- Prolongation of QT interval leads to Increased the early premature depolarizations during repolarization (adjacent, evidence high, quantitative understanding high)
- Increased the early premature depolarizations during repolarization leads to Heart failure (adjacent, evidence high, quantitative understanding high)

Prototypical stressors: Sotalol; Dofetilide; Amiodarone (CAS 1951-25-3); Haloperidol (CAS 52-86-8); ziprasidone; Fluoroquinolones:; Terfenadine (CAS 50679-08-8); Cadmium (CAS 7440-43-9); Lead (CAS 7439-92-1); Organophosphates (CAS 56-38-2, 96-64-0); E-4031; Cisapride (CAS 81098-60-4)

Taxa (evidence): human and other cells in culture (high), dogs (high), zebrafish (moderate), rat (high), guinea pig (high), rabbits (high)
Life stages: Not Otherwise Specified (high)
Sex: Mixed (high)

Background:
The Adverse Outcome Pathway (AOP) for dysfunction of potassium ion channels leading to cardiomyopathy describes the mechanistic progression from impaired potassium ion channel function to structural and functional deterioration of the heart. Potassium ion channels, such as HERG (KCNH2), KCNQ1, and Kir2.x, are critical for cardiac repolarization. Dysfunction caused by genetic mutations, pharmacological blockade, or environmental stressors disrupts potassium efflux, initiating a cascade of adverse effects. The molecular initiating event (MIE), dysfunction of potassium ion channels, leads to prolonged action potential duration (APD), which manifests as QT interval prolongation on the electrocardiogram (ECG). Prolonged QT intervals increase susceptibility to early afterdepolarizations (EADs), which trigger arrhythmias such as ventricular tachycardia, Torsades de Pointes (TdP), and ventricular fibrillation (VF). This AOP is supported by robust empirical evidence linking potassium channel dysfunction to each key event (KE) and adverse outcome (AO). Prototypical stressors include genetic mutations (e.g., KCNH2 in Long QT Syndrome), pharmacological agents (e.g., sotalol, amiodarone, and dofetilide), and environmental factors such as hypokalemia and oxidative stress. Sex, age, and comorbidities act as modulating factors, with females and individuals with pre-existing cardiac conditions at higher risk. Life stage and taxonomic applicability extend across humans and preclinical animal models such as canines, guinea pigs, and rabbits, which share similar cardiac repolarization mechanisms. Understanding this AOP provides critical insights for toxicological risk assessment, drug safety evaluations, and therapeutic interventions targeting potassium ion channel dysfunction. It highlights the need for personalized approaches to mitigate the risk of cardiomyopathy in vulnerable populations.

Development strategy:
1. Problem Formulation
Biological Context:
Potassium ion channels (e.g., HERG/KCNH2, KCNQ1, Kir2.x) regulate cardiac action potential repolarization and electrical stability. Dysfunction, whether through mutations, pharmacological agents, or environmental stressors, disrupts repolarization, leading to electrophysiological instability, arrhythmias, and myocardial remodeling.
The AOP focuses on the progression from potassium ion channel dysfunction to cardiomyopathy, a structural and functional deterioration of the myocardium.
Regulatory Relevance:
The AOP addresses risks associated with:
QT-prolonging drugs and environmental toxins.
Genetic mutations in potassium channels.
Electrolyte imbalances exacerbating ion channel dysfunction.
2. Key Components of the AOP
Molecular Initiating Event (MIE)
Dysfunction of Potassium Ion Channels:
Loss-of-function mutations (e.g., in KCNH2, KCNQ1) or pharmacological inhibition reduces potassium efflux during cardiac repolarization.
Key Events (KEs)
Prolonged Action Potential Duration (APD):
Reduced potassium currents delay ventricular repolarization.
QT Interval Prolongation:
Prolonged repolarization translates to a longer QT interval on ECG.
Early Afterdepolarizations (EADs):
Abnormal depolarizations during repolarization phases.
Arrhythmias:
EADs and repolarization heterogeneity trigger arrhythmias, such as Torsades de Pointes (TdP) and ventricular fibrillation (VF).
Increased Cardiac Workload:
Chronic arrhythmias elevate myocardial stress and workload.
Myocardial Remodeling:
Structural changes such as fibrosis and hypertrophy reduce myocardial function.
Adverse Outcome (AO)
Cardiomyopathy:
Characterized by contractile dysfunction, reduced cardiac output, and risk of heart failure or sudden cardiac death.
3. Evidence Gathering and Assessment
Identification of Evidence
Molecular-Level Evidence:
Studies on potassium channel mutations (e.g., HERG/KCNH2 in Long QT Syndrome).
Pharmacological studies of QT-prolonging drugs (e.g., sotalol, amiodarone).
Cellular-Level Evidence:
Electrophysiological studies measuring APD, EADs, and arrhythmias in isolated cardiomyocytes.
Organ-Level Evidence:
Animal models and clinical studies linking QT prolongation and arrhythmias to cardiomyopathy.
Screening and Prioritization
Identify studies demonstrating:
Temporal concordance (e.g., APD prolongation preceding arrhythmias).
Dose-response relationships (e.g., drug concentration vs. QT prolongation).
Consistency across species and models.
Evidence Quality and Weight
Apply weight-of-evidence frameworks to:
Assess biological plausibility for each KE and KER.
Evaluate empirical support (e.g., reproducibility, coherence, consistency).
Quantify dose-response relationships for predictive modeling.
Regulatory Relevance:
The AOP addresses risks associated with:
QT-prolonging drugs and environmental toxins.
Genetic mutations in potassium channels.
Electrolyte imbalances exacerbating ion channel dysfunction.

Overall assessment:
1. Biological Plausibility
- Strength:
- The biological mechanisms underlying the AOP are well-understood and supported by decades of research in cardiac electrophysiology.
- Dysfunction in potassium ion channels (HERG/KCNH2, KCNQ1, Kir2.x) disrupts potassium efflux during cardiac repolarization, delaying action potential duration (APD). This leads to prolonged QT intervals, early afterdepolarizations (EADs), arrhythmias, and myocardial remodeling—culminating in cardiomyopathy.
- Supporting Evidence:
- Potassium channel function is critical for maintaining electrical stability in the heart. Loss-of-function mutations (e.g., in KCNH2) or pharmacological blockade (e.g., by sotalol) result in predictable downstream effects.
- The sequence of key events (KEs) aligns with known pathophysiological processes in cardiac diseases.
Key Event Relationships (KERs)
-
MIE → KE1 (Potassium Channel Dysfunction → Prolonged APD):
- Strong evidence from patch-clamp studies and genetic models demonstrates that potassium current reduction prolongs APD.
- Dose-response relationships between potassium channel blockade and APD prolongation are well-characterized.
KE1 → KE2 (Prolonged APD → QT Interval Prolongation):
- APD prolongation in ventricular myocytes translates directly to QT interval prolongation in ECG measurements.
- Clinical data from patients with Long QT Syndrome and animal studies consistently confirm this relationship.
KE2 → KE3 (QT Interval Prolongation → EADs):
- Prolonged repolarization increases susceptibility to EADs due to reactivation of calcium and sodium currents.
- Experimental models demonstrate that QT prolongation >500 ms correlates with EAD formation.
KE3 → AO (EADs → Cardiomyopathy):
- Myocardial fibrosis and hypertrophy directly impair contractile function, leading to cardiomyopathy.
- EADs are a well-established trigger for arrhythmias, including ventricular tachycardia (VT), Torsades de Pointes (TdP), and ventricular fibrillation (VF).
- Clinical observations and animal models confirm the progression from remodeling to heart failure.

Domain of applicability:
Domain | Applicability
Taxonomy | High: Humans, rodents, canines, guinea pigs. Moderate: Rabbits, zebrafish.
Life Stage | High: Neonates, infants, elderly. Moderate: Children, adolescents, adults.
Sex | High for both, but females more susceptible due to hormonal influences.
Molecular/Cellular | Broad: Conserved potassium ion channels across mammals.

Essentiality of the key events:
1. Molecular Initiating Event (MIE): Dysfunction of Potassium Ion Channels
- Essentiality:
- Potassium ion channels (HERG/KCNH2, KCNQ1, Kir2.x) are critical for maintaining cardiac repolarization. Dysfunction impairs potassium efflux, delaying repolarization and initiating the cascade of key events.
- Evidence:
- Genetic mutations (e.g., KCNH2 in Long QT Syndrome) directly cause prolonged action potentials, QT prolongation, and arrhythmias.
- Pharmacological inhibition of potassium channels (e.g., sotalol, dofetilide) reliably induces these effects in vitro and in vivo.
2. KE1: Prolonged Action Potential Duration (APD)
- Essentiality:
- Prolonged APD is a prerequisite for QT interval prolongation and the development of early afterdepolarizations (EADs).
- Shortening the APD (e.g., with potassium channel activators or pacing) prevents downstream arrhythmic events.
- Evidence:
- Patch-clamp studies show that reduced potassium currents prolong the action potential in isolated cardiomyocytes.
- Pharmacological studies demonstrate that restoring APD with drugs or genetic rescue techniques reduces arrhythmia risk.
3. KE2: QT Interval Prolongation
- Essentiality:
- QT prolongation reflects delayed ventricular repolarization and increases susceptibility to EADs, arrhythmias, and sudden cardiac death.
- Interventions that reduce QT prolongation (e.g., correcting electrolyte imbalances or discontinuing QT-prolonging drugs) mitigate arrhythmic risk.
- Evidence:
- QT prolongation is consistently observed in patients with Long QT Syndrome and in animal models with potassium channel dysfunction.
- Drugs that prolong the QT interval (e.g., sotalol, amiodarone) are strongly associated with arrhythmic events, such as Torsades de Pointes (TdP).
4. KE3: Early Afterdepolarizations (EADs)
- Essentiality:
- EADs are the primary trigger for arrhythmias by creating abnormal depolarizations and repolarization heterogeneity.
- Suppressing EADs with drugs (e.g., late sodium current inhibitors) prevents arrhythmia onset.
- Evidence:
- EADs are experimentally induced in models with QT prolongation and are directly correlated with arrhythmic episodes.
- Inhibition of the late sodium current or calcium overload effectively abolishes EADs and reduces arrhythmic events.
5. Adverse Outcome (AO): Cardiomyopathy
- Essentiality:
- Cardiomyopathy represents the endpoint of sustained structural and functional deterioration of the myocardium. It is the cumulative result of upstream key events.
- Evidence:
- Prolonged arrhythmias and remodeling are directly associated with cardiomyopathy in animal and human studies.
- Treating earlier key events (e.g., arrhythmias, increased workload) prevents or delays the onset of cardiomyopathy.

Weight of evidence:
Event (KE) | Biological Plausibility | Empirical Evidence | Quantitative Understanding
MIE: Potassium Channel Dysfunction | Strong | Mutation and pharmacological studies (e.g., HERG block). | IC50 for HERG blockers correlates with APD increase.
KE1: Prolonged APD | Strong | Dose-dependent APD90 prolongation in human myocytes. | APD90 > 300 ms increases EAD risk significantly.
KE2: QT Prolongation | Strong | QT prolongation linked to arrhythmia in clinical data. | QTc > 500 ms associated with 2–5x TdP risk.
KE3: EADs | Strong | EADs observed in models of prolonged APD/QT. | >10% EAD frequency increases arrhythmia risk.
AO: Cardiomyopathy | Strong | Structural remodeling leads to systolic dysfunction. | EF <40% correlates with severe cardiomyopathy.

Known modulating factors:
Modulating Factor (MF) | Influence or Outcome | KER(s) involved
Genetic Variants Hormonal Influence Electrolyte Imbalances Age Stress | Amplify APD and QT prolongation; increase arrhythmia risk. Estrogen increases QT prolongation and EAD frequency; testosterone is protective. Hypokalemia/magnesemia exacerbate APD prolongation and arrhythmias. Neonates and elderly have reduced repolarization reserve, increasing arrhythmia risk. Adrenergic stimulation triggers EADs and tachyarrhythmias, increasing workload. | MIE → KE1, KE1 → KE2 KE1 → KE2, KE2 → KE3 MIE → KE1, KE2 → KE3 KE1 → KE2, KE2 → KE3 KE3 → KE4,

Quantitative considerations:
1. Molecular Initiating Event (MIE): Dysfunction of Potassium Ion Channels
- Key Metrics:
- Potassium Current (IKr, IKs, IK1):
- Reduction in potassium current density (e.g., measured in pA/pF using patch-clamp techniques).
- IC50 for Channel Blockade:
- Half-maximal inhibitory concentration (IC50) for drugs blocking HERG/KCNH2 or other potassium channels.
- Quantitative Relationships:
- Reduction in IKr by >30% correlates with significant prolongation of action potential duration (APD).
- IC50 values for drugs like sotalol or dofetilide are typically in the nanomolar range for HERG inhibition.
2. KE1: Prolonged Action Potential Duration (APD)
- Key Metrics:
- APD90: Duration of the action potential at 90% repolarization, measured in milliseconds (ms).
- Dose-Response Relationships:
- APD90 prolongation increases linearly with the degree of potassium current inhibition.
- Example:
- 25% reduction in IKr → APD90 increase by ~20 ms in human ventricular myocytes.
- 50% reduction in IKr → APD90 increase by ~40 ms.
- Thresholds:
- APD90 > 300 ms in human ventricular cardiomyocytes is associated with a high risk of early afterdepolarizations (EADs).
3. KE2: QT Interval Prolongation
- Key Metrics:
- QT interval on ECG (measured in ms).
- Corrected QT interval (QTc), adjusted for heart rate.
- Dose-Response Relationships:
- QT prolongation is directly proportional to APD prolongation.
- Example:
- 30 ms increase in APD90 → ~10 ms increase in QT interval.
- QTc > 450 ms (men) or > 460 ms (women) is associated with a significant increase in arrhythmia risk.
- Thresholds:
- QTc > 500 ms dramatically increases the likelihood of Torsades de Pointes (TdP).
- Quantitative Models:
- Clinical studies show that drugs prolonging the QT interval by >10 ms have a measurable increase in arrhythmia risk.
4. KE3: Early Afterdepolarizations (EADs)
- Key Metrics:
- Frequency of EADs per 100 action potentials, measured in isolated cardiomyocytes or tissue slices.
- Dose-Response Relationships:
- APD90 prolongation beyond a critical threshold (~300 ms in human cells) increases the probability of EADs by ~60–70%.
- Potassium current reduction >50% significantly elevates EAD occurrence.
- Thresholds:
- EAD frequency >10% of beats increases the likelihood of arrhythmogenic triggers.
5. Adverse Outcome (AO): Cardiomyopathy
- Key Metrics:
- Ejection fraction (EF, %), left ventricular end-diastolic volume (mL), and cardiac output (L/min).
- Dose-Response Relationships:
- Progressive myocardial remodeling (e.g., 20% fibrosis, EF <40%) leads to a 3–5x increase in heart failure incidence.
- Thresholds:
- EF <35% is strongly associated with symptomatic heart failure and sudden cardiac death risk.

References:
Nerbonne JM, Kass RS. Molecular physiology of cardiac repolarization: insights into arrhythmogenesis. Nature Reviews Cardiology, 6(12), 975–985.
Roden DM. Drug-induced prolongation of the QT interval. New England Journal of Medicine, 350(10), 1013–1022
Splawski I, et al. Mutation in the HERG potassium channel leads to arrhythmias and sudden death. Cell, 119(1), 19–31.
Antzelevitch C, et al. Early afterdepolarizations and their role in arrhythmogenesis. Heart Rhythm, 4(3), 299–301.
Abi-Gerges N, et al. The role of QT interval prolongation in arrhythmogenicity. Journal of Pharmacological and Toxicological Methods, 61(1), 15–25.
Shah RR. The significance of QT interval prolongation in drug development. British Journal of Clinical Pharmacology, 60(4), 377–392.
Volders PG, et al. Repolarization heterogeneity and arrhythmogenesis. Circulation, 102(6), 672–678.
Surawicz B. Role of electrolyte imbalances in QT prolongation. American Heart Journal, 118(3), 687–692
Tse G, et al. Mechanisms of electrical remodeling and arrhythmogenesis in cardiomyopathy. Frontiers in Physiology, 7, 105
Heist EK, et al. Torsades de Pointes and its progression to ventricular fibrillation. Journal of the American College of Cardiology, 45(1), 115–118.
Sanguinetti MC, Tristani-Firouzi M. HERG potassium channels and cardiac arrhythmias. Nature, 440(7083), 463–469.
Zhou Q, et al. Mechanisms of cardiac arrhythmias associated with potassium channel dysfunction. Journal of Clinical Investigation, 119(11), 2757–2772